glucan 1,3-beta-glucosidase (EC 3.2.1.58): catalytic mechanism

Barley beta-D-glucan exohydrolasesbelong to family 3 of glucosyl hydrolases. ExoI is one of two beta-D-glucan exohydrolase isoenzymes that hydrolyse a broad range of substrates with (1-2)-, (1-3)-, (1-4)-, and (1-6)-beta-D-glucosidic linkages. The enzyme removes single glucose units from the non-reducing termini of polymeric and oligomeric substrates with the retention of anomeric configuration. The selective hydrolysis of glycosidic bonds is crucial for key processes of plant development and growth, such as cell wall expansion and degradation, and turnover of signalling molecules.
Reference protein: Q9XEI3
Reaction: water (CHEBI:15377) + D-glucopyranosyl-(1->3)-D-mannopyranose (CHEBI:52997) => D-glucopyranose (CHEBI:4167) + D-mannopyranose (CHEBI:4208)

Mechanism proposal 1 (rating 3 of 3): The reaction follows a double displacement mechanism at the anomeric chiral centre. Hydrolysis of the glycosidic linkage is believed to be initiated by protonation of the glycosidic oxygen atom via proton transfer from an active site-located general acid catalyst (Glu491) to form an oxonium ion. Following protonation, the aglycone part of the substrate is released from the enzyme surface and the reducing terminal residue is converted to a positively charged oxycarbenium ion. The carbocation is stabilised by a nucleophilic amino acid residue (Asp285) acting as a base to form a covalent glucosyl-enzyme intermediate. Glu491, acting as a base catalyst by proton abstraction, activates a water molecule which hydrolyses the covalent intermediate, resulting in the regeneration of the enzyme and the formation of the glucose product. The glucose remains bound to the enzyme until a new substrate approaches the enzyme.
Step 1. 
References: Three-dimensional structure of a barley β-D-glucan exohydrolase, a family 3 glycosyl hydrolase (PMID:10368285); Catalytic Mechanisms and Reaction Intermediates along the Hydrolytic Pathway of a Plant β-D-glucan Glucohydrolase (PMID:11709165); Identification of the acid/base catalyst of a glycoside hydrolase family 3 (GH3) beta-glucosidase from Aspergillus niger ASKU28. (PMID:23201198)

Catalytic residues:
- Asp310 (Asp285 in PDB 1ex1 chain A, CATH 3.20.20.300): electrostatic stabiliser, proton shuttle (general acid/base)
- Glu516 (Glu491 in PDB 1ex1 chain A, CATH 3.40.50.1700): proton shuttle (general acid/base)
